TAS2R3: pathway-derived functional interactions
Reactome functional interaction network. Organism: Homo sapiens.

TAS2R3 is functionally linked, without direction, to [same complex, shared input] GNAI1, GNAI2, GNAI3, GNAT3, GNB1, GNG2.
TAS2R3 is functionally linked, without direction, to [same complex] GNB3, GNG13.
TAS2R3 is inhibited by (-) [inhibition] GPSM1, GPSM3.